Pathway: L-leucine biosynthesis
Organism: Nitratidesulfovibrio vulgaris (strain DSM 19637 / Miyazaki F) (Desulfovibrio vulgaris)

Class: Amino-acid biosynthesis

Sub-pathway: L-leucine from 3-methyl-2-oxobutanoate
Step 1 of 4: 2-isopropylmalate synthase, gene leuA (DvMF_1791), UniProt B8DM91, EC 2.3.3.13
  3-methyl-2-oxobutanoate + acetyl-CoA + H2O = (2S)-2-isopropylmalate + CoA + H(+) [RHEA:21524]
  Cofactors: Mn(2+)
  Location: Cytoplasm
  Evidence for the pathway: by sequence model
Step 2 of 4: 3-isopropylmalate dehydratase large subunit, gene leuC (DvMF_1792), UniProt B8DM92, EC 4.2.1.33
  (2R,3S)-3-isopropylmalate = (2S)-2-isopropylmalate [RHEA:32287]
  Cofactors: [4Fe-4S] cluster
  Function: Catalyzes the isomerization between 2-isopropylmalate and 3-isopropylmalate, via the formation of 2-isopropylmaleate.
  Evidence for the pathway: by sequence model
